L-histidine biosynthesis in Picosynechococcus sp. (strain ATCC 27264 / PCC 7002 / PR-6) (Agmenellum quadruplicatum)

Class: Amino-acid biosynthesis

Sub-pathway: L-histidine from 5-phospho-alpha-D-ribose 1-diphosphate
Step 1 of 9: ATP phosphoribosyltransferase, gene hisG (SYNPCC7002_A0620), UniProt B1XPZ8, EC 2.4.2.17
  1-(5-phospho-beta-D-ribosyl)-ATP + diphosphate = 5-phospho-alpha-D-ribose 1-diphosphate + ATP [RHEA:18473]
  Location: Cytoplasm
  Function: Catalyzes the condensation of ATP and 5-phosphoribose 1-diphosphate to form N'-(5'-phosphoribosyl)-ATP (PR-ATP). Has a crucial role in the pathway because the rate of histidine biosynthesis seems to be controlled primarily by regulation of HisG enzymatic activity.
  Evidence for the pathway: by sequence model
Step 1 of 9: ATP phosphoribosyltransferase regulatory subunit, gene hisZ (SYNPCC7002_A0621), UniProt B1XPZ9
  Location: Cytoplasm
  Function: Required for the first step of histidine biosynthesis. May allow the feedback regulation of ATP phosphoribosyltransferase activity by histidine.
  Evidence for the pathway: by sequence model
Step 4 of 9: 1-(5-phosphoribosyl)-5-[(5-phosphoribosylamino)methylideneamino] imidazole-4-carboxamide isomerase, gene hisA (SYNPCC7002_A1890), UniProt B1XQI2, EC 5.3.1.16
  1-(5-phospho-beta-D-ribosyl)-5-[(5-phospho-beta-D-ribosylamino)methylideneamino]imidazole-4-carboxamide = 5-[(5-phospho-1-deoxy-D-ribulos-1-ylimino)methylamino]-1-(5-phospho-beta-D-ribosyl)imidazole-4-carboxamide [RHEA:15469]
  Location: Cytoplasm
  Evidence for the pathway: by sequence model
